Iron-sulfur cluster biosynthesis in Rickettsia prowazekii (strain Madrid E)

Class: Cofactor biosynthesis

Member: Cysteine desulfurase IscS, gene iscS (RP486), UniProt Q9ZD60, EC 2.8.1.7
  (sulfur carrier)-H + L-cysteine = (sulfur carrier)-SH + L-alanine [RHEA:43892]
  Cofactors: pyridoxal 5'-phosphate
  Location: Cytoplasm
  Function: Master enzyme that delivers sulfur to a number of partners involved in Fe-S cluster assembly, tRNA modification or cofactor biosynthesis. Catalyzes the removal of elemental sulfur atoms from cysteine to produce alanine. Functions as a sulfur delivery protein for Fe-S cluster synthesis onto IscU, an Fe-S scaffold assembly protein, as well as other S acceptor proteins.
  Evidence for the pathway: by sequence model
